Protein glycosylation in Leontopithecus chrysomelas (Golden-headed lion tamarin) (Midas chrysomelas)

Class: Protein modification

Member: Galactoside alpha-(1,2)-fucosyltransferase 1, gene FUT1, UniProt Q866D6, EC 2.4.1.69, 2.4.1.344
  a beta-D-galactosyl-(1->4)-N-acetyl-beta-D-glucosaminyl derivative + GDP-beta-L-fucose = an alpha-L-Fuc-(1->2)-beta-D-Gal-(1->4)-beta-D-GlcNAc derivative + GDP + H(+) [RHEA:50668]
  a ganglioside GA1 + GDP-beta-L-fucose => a ganglioside Fuc-GA1 + GDP + H(+) [RHEA:48320]
  a beta-D-Gal-(1->3)-beta-D-GlcNAc-(1->3)-beta-D-Gal-(1->4)-beta-D-Glc-(1<->1')-Cer(d18:1(4E)) + GDP-beta-L-fucose => alpha-L-fucosyl-(1->2)- beta-D-galactosyl-(1->3)-N-acetyl-beta-D-glucosaminyl-(1->3)-beta-D-galactosyl-(1->4)-beta-D-glucosyl-(1<->1')-N-acylsphing-4-enine + GDP + H(+) [RHEA:32175]
  a neolactoside nLc4Cer(d18:1(4E)) + GDP-beta-L-fucose => a neolactoside IV(2)-alpha-Fuc-nLc4Cer(d18:1(4E)) + GDP + H(+) [RHEA:48304]
  a ganglioside GM1 + GDP-beta-L-fucose => a ganglioside Fuc-GM1 + GDP + H(+) [RHEA:48292]
  beta-D-galactosyl-(1->3)-N-acetyl-D-galactosamine + GDP-beta-L-fucose => alpha-L-fucosyl-(1->2)-beta-D-galactosyl-(1->3)-N-acetyl-D-galactosamine + GDP + H(+) [RHEA:62964]
  Location: Golgi apparatus, Golgi stack membrane; Single-pass type II membrane protein
  Evidence for the pathway: by similarity
